FGF13 (fibroblast growth factor 13)
Signalling relations curated in SPIKE. Organism: Homo sapiens.

Interacts with: PRNP [PMID 18482256]; CLEC3B (Y2H) [PMID 17145710, 17353931]